Activation, Tissue resident cells (Kuppfer cells) leads to Increase, proinflammatory mediators (TNFalpha)
Key event relationship 1832, AOP-Wiki
Upstream event: Activation, Tissue resident cells (Kuppfer cells)
Downstream event: Increase, proinflammatory mediators (TNFalpha)

Part of:
- IKK complex inhibition leading to liver injury (AOP 278)